Pathway: peptidoglycan recycling
Organism: Shewanella halifaxensis (strain HAW-EB4)

Class: Cell wall biogenesis

Member: Anhydro-N-acetylmuramic acid kinase, gene anmK (Shal_1043), UniProt B0TIR7, EC 2.7.1.170
  1,6-anhydro-N-acetyl-beta-muramate + ATP + H2O = N-acetyl-D-muramate 6-phosphate + ADP + H(+) [RHEA:24952]
  Evidence for the pathway: by sequence model
